MYLK (myosin light chain kinase)
Signalling relations curated in SPIKE. Organism: Homo sapiens.

Member of: MYLKs (family)
Interacts with: NCK1 [PMID 17474147]; ALK (Y2H) [PMID 17145710]; PIK3R1 [PMID 17474147]